Text mining of the figure suggests these Homo sapiens genes: DHPS

Caption: Model Depicting Glu, Asp, and Lys at the Core of an Important Regulatory Loop in Plant Amino Acid Metabolism.The hypothesized Glu-Asp-Lys metabolic loop is presented in the center, linked by orange, yellow, and pink arrows, respectively. A different branch of the Asp family pathway (brown arrows) synthesizes Thr and Met. The pathway of Lys catabolism produces acetyl-CoA (brown arrow). Two of the most important regulators in this loop are the extreme sensitivity of DHPS activity to feedback inhibition by Lys and the stimulation of LKR/SDH activity by excess Lys levels (light blue arrows) (for discussion, see ; ). Impairment of these two important regulatory elements causes extensive conversion of Glu and Asp to Lys, thereby activating several other metabolic regulatory circuits. We believe that the rapid reduction in Glu, an important regulatory amino acid, triggers increased synthesis of Gln and Asn and their conversion to Glu and Asp, respectively (dashed gray arrows). However, we cannot exclude the possibility that the increased Lys level triggers this metabolic change as well (dashed green arrows). In addition, the increased Lys level also triggers another novel regulatory circuit, resulting in a significant increase in Met level (dashed blue arrow). The significance of this novel regulatory circuit is unknown.
Paper: Increased Lysine Synthesis Coupled with a Knockout of Its Catabolism Synergistically Boosts Lysine Content and Also Transregulates the Metabolism of Other Amino Acids in Arabidopsis Seeds. Xiaohong Zhu, et al. Plant Cell. 2003 Apr;15(4):845-853. PMC152333, F9
Pathway figure: Model Depicting Glu, Asp, and Lys at the Core of an Important Regulatory Loop in Plant Amino Acid Metabolism.The hypothesized Glu-Asp-Lys metabolic loop is presented in the center, linked by orange, yellow, and pink arrows, respectively
